Reaction: Arg-Phe + H2O = arginine + L-phenylalanine
Mass and charge balanced.
Compounds:
- Arg-Phe (MNXM1371037; sabiorkM:24585), C15H23N5O3, charge 0, SMILES N=C(N)NCCCC(N)C(O)=NC(CC1=CC=CC=C1)C(=O)O
- H2O (WATER; mnx:WATER), H2O, charge 0, SMILES [H]O[H]
- arginine (MNXM739526; chebi:29016), C6H14N4O2, charge 0, SMILES N=C(N)NCCCC(N)C(=O)O
- L-phenylalanine (MNXM741664; chebi:58095), C9H11NO2, charge 0, SMILES [NH3+][C@@H](CC1=CC=CC=C1)C(=O)[O-]

The same reaction in each source database:
- SABIO-RK: H2O + Arg-Phe = Phenylalanine + Arginine

Names: membrane alanyl aminopeptidase
EC numbers: 3.4.11.2 (membrane alanyl aminopeptidase); 3.4.13
Source identifiers: SABIO-RK 9826
MetaNetX MNXR134034
